L-arginine biosynthesis in Pasteurella multocida (strain Pm70)

Class: Amino-acid biosynthesis

Regulator: Arginine repressor, gene argR (PM0549), UniProt P57850
  Location: Cytoplasm
  Function: Regulates arginine biosynthesis genes.

Sub-pathway: L-ornithine from N(2)-acetyl-L-ornithine (linear)
Step 1 of 1: Acetylornithine deacetylase, gene argE (PM1117), UniProt Q9CLT9, EC 3.5.1.16
  N(2)-acetyl-L-ornithine + H2O = L-ornithine + acetate [RHEA:15941]
  Cofactors: Zn(2+), Co(2+), glutathione
  Location: Cytoplasm
  Evidence for the pathway: by sequence model

Sub-pathway: N(2)-acetyl-L-ornithine from L-glutamate
Step 1 of 4: Amino-acid acetyltransferase, gene argA (PM0828), UniProt Q9CMJ6, EC 2.3.1.1
  L-glutamate + acetyl-CoA = N-acetyl-L-glutamate + CoA + H(+) [RHEA:24292]
  Location: Cytoplasm
Step 2 of 4: Acetylglutamate kinase, gene argB (PM1119), UniProt P57908, EC 2.7.2.8
  N-acetyl-L-glutamate + ATP = N-acetyl-L-glutamyl 5-phosphate + ADP [RHEA:14629]
  Location: Cytoplasm
  Evidence for the pathway: by sequence model
Step 3 of 4: N-acetyl-gamma-glutamyl-phosphate reductase, gene argC (PM1118), UniProt P57907, EC 1.2.1.38
  N-acetyl-L-glutamate 5-semialdehyde + phosphate + NADP(+) = N-acetyl-L-glutamyl 5-phosphate + NADPH + H(+) [RHEA:21588]
  Location: Cytoplasm
  Evidence for the pathway: by sequence model
Step 4 of 4: Acetylornithine aminotransferase, gene argD (PM0344), UniProt Q9CNT1, EC 2.6.1.11
  N(2)-acetyl-L-ornithine + 2-oxoglutarate = N-acetyl-L-glutamate 5-semialdehyde + L-glutamate [RHEA:18049]
  Cofactors: pyridoxal 5'-phosphate
  Location: Cytoplasm
  Evidence for the pathway: by sequence model

Sub-pathway: carbamoyl phosphate from bicarbonate
Step 1 of 1: Carbamoyl phosphate synthase small chain, gene carA (PM1502), UniProt Q9CKV3, EC 6.3.5.5
  hydrogencarbonate + L-glutamine + 2 ATP + H2O = carbamoyl phosphate + L-glutamate + 2 ADP + phosphate + 2 H(+) [RHEA:18633]
  L-glutamine + H2O = L-glutamate + NH4(+) [RHEA:15889]
  Evidence for the pathway: by sequence model
Step 1 of 1: Carbamoyl phosphate synthase large chain, gene carB (PM1505), UniProt Q9CKV0, EC 6.3.4.16, 6.3.5.5
  hydrogencarbonate + L-glutamine + 2 ATP + H2O = carbamoyl phosphate + L-glutamate + 2 ADP + phosphate + 2 H(+) [RHEA:18633]
  hydrogencarbonate + NH4(+) + 2 ATP = carbamoyl phosphate + 2 ADP + phosphate + 2 H(+) [RHEA:18029]
  Cofactors: Mg(2+), Mn(2+)
  Evidence for the pathway: by sequence model

Sub-pathway: L-arginine from L-ornithine and carbamoyl phosphate
Step 1 of 3: Ornithine carbamoyltransferase, gene argF (PM0808), UniProt P57876, EC 2.1.3.3
  carbamoyl phosphate + L-ornithine = L-citrulline + phosphate + H(+) [RHEA:19513]
  Location: Cytoplasm
  Function: Reversibly catalyzes the transfer of the carbamoyl group from carbamoyl phosphate (CP) to the N(epsilon) atom of ornithine (ORN) to produce L-citrulline.
Step 2 of 3: Argininosuccinate synthase, gene argG (PM0813), UniProt P57877, EC 6.3.4.5
  L-citrulline + L-aspartate + ATP = 2-(N(omega)-L-arginino)succinate + AMP + diphosphate + H(+) [RHEA:10932]
  Location: Cytoplasm
Step 3 of 3: Argininosuccinate lyase, gene argH (PM1120), UniProt P57909, EC 4.3.2.1
  2-(N(omega)-L-arginino)succinate = fumarate + L-arginine [RHEA:24020]
  Location: Cytoplasm
  Evidence for the pathway: by sequence model
